Glycerol degradation via glycerol kinase pathway in Natranaerobius thermophilus (strain ATCC BAA-1301 / DSM 18059 / JW/NM-WN-LF)

Class: Polyol metabolism

Sub-pathway: sn-glycerol 3-phosphate from glycerol
Step 1 of 1: Glycerol kinase, gene glpK (Nther_2675), UniProt B2A2C4, EC 2.7.1.30
  glycerol + ATP = sn-glycerol 3-phosphate + ADP + H(+) [RHEA:21644]
  Regulation: Activated by phosphorylation and inhibited by fructose 1,6-bisphosphate (FBP).
  Evidence for the pathway: by sequence model
